One subsystem of iCstr1054FB23 (BioModels MODEL2304270001), a genome-scale metabolic model of Corynebacterium striatum: 1 reaction and 1 gene.

1. Aldehyde dehydrogenase (phenylacetaldehyde, NAD), EC 1.2.1.39, 1.2.1.5
   H2O + Nicotinamide adenine dinucleotide + Phenylacetaldehyde <=> 2 H+ + Nicotinamide adenine dinucleotide - reduced + Phenylacetic acid  (default)
   Genes: I6I11_07350
   Rhea 21392, 21393; KEGG R02536; MetaNetX MNXR95743

Subsystem: Styrene degradation